Schematic representation of the anthocyanidin biosynthesis pathway in chrysanthemum ray petals
Molecular mechanisms underlying the diverse array of petal colors in chrysanthemum flowers. Akemi Ohmiya. Breed Sci. 2018 Jan;68(1):119-127. PMC5903973, Fig. 2

Schematic representation of the anthocyanidin biosynthesis pathway in chrysanthemum ray petals. Ray petals of chrysanthemums accumulate cyanidin-based anthocyanins. The bold line indicates the pathways leading to the synthesis of cyanidin-based anthocyanins in chrysanthemum ray petals. Pathways leading to the synthesis of pelargonidin- and delphinidin-based anthocyanins (dotted lines) are not detected in chrysanthemum ray petals. Enzymes are indicated by blue letters. The background color of each anthocyanidin structure represents the typical color of the compound; however, the actual color depends on various factors, such as vacuolar pH, metal ions, and the presence of other flavonoid compounds. ANS, anthocyanidin synthase; CHI, chalcone isomerase; CHS, chalcone synthase; DFR, dihydroflavonol 4-reductase; F3H, flavanone 3-hydroxylase; F3′H, flavonoid 3′-hydroxylase; F3′5′H, flavonoid 3′5′-hydroxylase.

Automatic matches of the figure's words to Homo sapiens gene names (unchecked): LYST
